Curated chemical-gene interactions, Comparative Toxicogenomics Database
Organism: Mus musculus

Effects on cell and tissue processes:
- the compound results in increased inflammatory response, in Skin (PMID 34774977)

Compound: iopromide (MeSH C038192)
